Caption: In plants, CKs are synthesized mainly through two pathways, namely cis-zeatin (cZ) biosynthesis and trans-zeatin (tZ) biosynthesis. Dimethylallyl diphosphate (DMAPP) is the common substrate for both pathways and is formed through isomerization of isopentenyl diphosphate (IPP), catalyzed by isopentenyl diphosphate isomerase (IPI). Trans-zeatin biosynthesis, which is the main pathway for cytokinin synthesis in most plants, produces isopentenyladenine (iP)-type and tZ-type CKs. Adenylate isopentenyltransferases (IPT) catalyze the reaction between DMAPP and AMP/ADP/ATP to produce iP-nucleotides, which are then converted to tZ-nucleotides by cytokinin trans-hydroxylase (CYP735A). For ABA biosynthesis, farnesyl diphosphate synthase (FPS) catalyzes the synthesis of the isoprenoid precursors from both IPP and DMAPP and xanthoxin dehydrogenase (XD) catalyzes the last step in ABA formation. The up-regulated and down-regulated genes in paulownia after PaWB Phytoplasma infection are indicated in red and green, respectively. cZR: cZ riboside, GPP: geranyl diphosphate, FPP: farnesyl-diphosphate; iPRTP: iP riboside 5′-triphosphate; iPRDP: iP riboside 5′-diphosphate; iPRMP: iP riboside 5′-monophosphate; iPR: iP riboside; tZRTP: tZ riboside 5′-triphosphate; tZRDP: tZ riboside 5′-diphosphate; tZRMP: tZ riboside 5′-monophosphate; tZR: tZ riboside.
Paper: Transcriptomic Analysis of Paulownia Infected by Paulownia Witches'-Broom Phytoplasma . Hai-Qing Mou, et al. PLoS One. 2013;8(10):e77217. PMC3795066, Figure 7
Pathway figure: Transcriptomic Analysis of Paulownia Infected by Paulownia Witches'-Broom Phytoplasma
